Regulator: KDM7A (lysine demethylase 7A)
Species: Homo sapiens
Database: CollecTRI2
Regulator class: transcription cofactor
Content: signed links from curated resources and from text mining of abstracts (ExTRI2); counts in brackets are statements of an increase or a decrease

Activated targets (10):
- AR (androgen receptor): ExTRI2; PMID 32781788, 30183076
- BCL2 (BCL2 apoptosis regulator): ExTRI2 (2 up, 0 down); PMID 31236965
- CEBPA (CCAAT enhancer binding protein alpha): ExTRI2; PMID 30614617
- FGF4 (fibroblast growth factor 4): ExTRI2; PMID 20084082
- FOS (Fos proto-oncogene, AP-1 transcription factor subunit): ExTRI2; PMID 37565374
- HLA-G (major histocompatibility complex, class I, G): ExTRI2; PMID 29662139
- KLF4 (KLF transcription factor 4): ExTRI2; PMID 31236965
- MYC (MYC proto-oncogene, bHLH transcription factor): ExTRI2; PMID 31236965
- RHOJ (ras homolog family member J): ExTRI2 (4 up, 0 down); PMID 34249916, 34395453
- SFRP1 (secreted frizzled related protein 1): ExTRI2; PMID 30614617

Repressed targets (9):
- CTNNB1 (catenin beta 1): ExTRI2; PMID 32214833
- DGAT2 (diacylglycerol O-acyltransferase 2): ExTRI2 (4 up, 1 down); PMID 34681759
- KDM6B (lysine demethylase 6B): ExTRI2; PMID 31216927
- ICAM1 (intercellular adhesion molecule 1): ExTRI2 (5 up, 1 down); PMID 27565733
- KDM4B (lysine demethylase 4B): ExTRI2; PMID 31216927
- CDX2 (caudal type homeobox 2): ExTRI2; PMID 31216927
- GSK3B (glycogen synthase kinase 3 beta): ExTRI2; PMID 32214833
- VEGFB (vascular endothelial growth factor B): ExTRI2; PMID 22143793
- CDH1 (cadherin 1): ExTRI2 (0 up, 2 down); PMID 26688070

Targets with no sign in the literature, given a positive sign by the database's default rules (2):
- POU5F1 (POU class 5 homeobox 1): ExTRI2; PMID 31216927
- NANOG (Nanog homeobox): ExTRI2; PMID 31216927
